EC 1.1.1.146: 11beta-hydroxysteroid dehydrogenase (BRENDA) (part 8 of 15)

Saiah, E. The role of 11beta-hydroxysteroid dehydrogenase in metabolic disease and therapeutic potential of 11beta-HSD1 inhibitors (2008), Curr. Med. Chem., 15, 642-649.
Organisms: Homo sapiens, Mus musculus
Names used: 11beta-HSD1 [Mus musculus, Homo sapiens]; 11beta-hydroxysteroid dehydrogenase 1 [Mus musculus, Homo sapiens]

Swali, A.; Walker, E.A.; Lavery, G.G.; Tomlinson, J.W.; Stewart, P.M. 11beta-Hydroxysteroid dehydrogenase type 1 regulates insulin and glucagon secretion in pancreatic islets (2008), Diabetologia, 51, 2003-2011.
Organisms: Homo sapiens, Mus musculus
Substrates and products: 11-dehydrocorticosterone + NADPH -> corticosterone + NADP+ [Mus musculus, Homo sapiens]; cortisone + NADPH + H+ -> cortisol + NADP+ [Mus musculus, Homo sapiens]
Cofactors: NADPH [Mus musculus, Homo sapiens]
Inhibitors (-): PF-877423 (specific 11beta-HSD1 inhibitor) [Homo sapiens, Mus musculus]
Source tissue: pancreatic islet (11beta-HSD1 co-localises with glucagon in the periphery of pancreatic islets, but not with insulin or somatostatin) [Mus musculus, Homo sapiens]
Names used: 11beta-HSD1 [Mus musculus, Homo sapiens]; 11beta-hydroxysteroid dehydrogenase type 1 [Mus musculus, Homo sapiens]

Balachandran, A.; Guan, H.; Sellan, M.; van Uum, S.; Yang, K. Insulin and dexamethasone dynamically regulate adipocyte 11beta-hydroxysteroid dehydrogenase type 1 (2008), Endocrinology, 149, 4069-4079.
Organisms: Mus musculus, Rattus norvegicus
Substrates and products: 11-dehydrocorticosterone + NADPH -> corticosterone + NADP+ [Mus musculus, Rattus norvegicus]; cortisone + NADPH + H+ -> cortisol + NADP+ [Mus musculus, Rattus norvegicus]
Cofactors: NADPH [Mus musculus, Rattus norvegicus]
Activators (+): Insulin (insulin stimulates 11beta-HSD1 activity and expression in a time- and concentration-dependent manner, the p38 MAPK inhibitor SB-220025, but not the ERK inhibitor U-0126 or the phosphatidylinositol 3-kinase inhibitor LY294002, prevent insulin stimulation of 11beta-HSD1 activity) [Mus musculus, Rattus norvegicus]
Inhibitors (-): dexamethasone (dexmethasone inhibits 11beta-HSD1 activity and expression in a time- and concentration-dependent manner, the effect of dexamethasone is mimicked by both cortisol and corticosterone but blocked by the glucocorticoid receptor antagonist RU486) [Mus musculus, Rattus norvegicus]
Source tissue: 3T3-L1 cell [Mus musculus]; adipocyte [Mus musculus]; white adipose tissue [Rattus norvegicus]
Names used: 11beta-HSD1 [Mus musculus, Rattus norvegicus]; 11beta-hydroxysteroid dehydrogenase type 1 [Mus musculus, Rattus norvegicus]

Mericq, V.; Medina, P.; Kakarieka, E.; Marquez, L.; Johnson, M.C.; Iniguez, G. Differences in expression and activity of 11beta-hydroxysteroid dehydrogenase type 1 and 2 in human placentas of term pregnancies according to birth weight and gender (2009), Eur. J. Endocrinol., 161, 419-425.
Organisms: Homo sapiens
Source tissue: placenta (the 11beta-HSD2 expression and activity is 7-8fold higher compared to 11beta-HSD1 in the chorionic plate of small gestational age placentas)
Names used: 11beta-HSD1; 11beta-hydroxysteroid dehydrogenase type 1

Yang, H.; Shen, Y.; Chen, J.; Jiang, Q.; Leng, Y.; Shen, J. Structure-based virtual screening for identification of novel 11beta-HSD1 inhibitors (2009), Eur. J. Med. Chem., 44, 1167-1171.
Organisms: Homo sapiens, Mus musculus
Protein: HSD11B1 (P28845) [Homo sapiens]
Substrates and products: cortisol + NADP+ -> cortisone + NADPH (the reaction is catalysed by 11beta-HSD2) [Mus musculus, Homo sapiens]; cortisone + NADPH + H+ -> cortisol + NADP+ (reaction is catalysed by 11beta-HSD1) [Mus musculus, Homo sapiens]
Cofactors: NADP+ [Mus musculus, Homo sapiens]; NADPH [Mus musculus, Homo sapiens]
Inhibitors (-): (3E)-3-[[(4-bromo-3-methylphenoxy)acetyl]hydrazono]-N-tricyclo[3.3.1.13,7]dec-1-ylbutanamide [Homo sapiens, Mus musculus]; 2-(2,4-dibromophenoxy)-N-[3-(1-hydroxyethyl)phenyl]propanamide [Homo sapiens, Mus musculus]; 3-chloro-2-[(furan-2-ylmethyl)amino]-5-sulfamoylbenzoic acid [Homo sapiens, Mus musculus]; 4-(1-benzofuran-2-ylcarbonyl)-5-(2-fluorophenyl)-3-hydroxy-1-[5-[(4-methylbenzyl)sulfanyl]-1,3,4-thiadiazol-2-yl]-1,5-dihydro-2H-pyrrol-2-one [Homo sapiens, Mus musculus]; 4-(4-butoxy-3-methylbenzyl)-3-hydroxy-5-(4-methylphenyl)-1-(pyridin-3-ylmethyl)-1,5-dihydro-2H-pyrrol-2-one [Homo sapiens, Mus musculus]; 5-methyl-4-[(1E)-3-[(3-methylphenoxy)acetyl]triaz-1-en-1-yl]benzene-1,3-diol [Homo sapiens, Mus musculus]; enoxolone [Homo sapiens, Mus musculus]; ethyl 5-[[(2,5-dimethylphenyl)sulfonyl]amino]-2-propyl-1-benzofuran-3-carboxylate [Homo sapiens, Mus musculus]; N'-[(1E)-(5-bromo-2-hydroxyphenyl)methylidene]-2-([5-[(phenylamino)methyl]-4-prop-2-en-1-yl-4H-1,2,4-triazol-3-yl]sulfanyl)propanehydrazide [Homo sapiens, Mus musculus]; N'-[(1Z)-(2,4-dihydroxy-6-methylphenyl)methylidene]-2,3-dihydro-1,4-benzodioxine-2-carbohydrazide [Homo sapiens, Mus musculus]; N-(3-chloro-4-hydroxynaphthalen-1-yl)-2,4-dimethylbenzenesulfonamide [Homo sapiens, Mus musculus]; N-[(5-hydroxy-1,3,3-trimethylcyclohexyl)methyl]dibenzo[b,d]furan-2-sulfonamide [Homo sapiens, Mus musculus]
Localisation: microsome [Mus musculus, Homo sapiens]
Cloning: expressed in HEK-293 cells [Mus musculus, Homo sapiens]
Names used: 11beta-HSD1 [Mus musculus, Homo sapiens]; 11beta-HSD2 [Mus musculus, Homo sapiens]

Gumy, C.; Thurnbichler, C.; Aubry, E.M.; Balazs, Z.; Pfisterer, P.; Baumgartner, L.; Stuppner, H.; Odermatt, A.; Rollinger, J.M. Inhibition of 11beta-hydroxysteroid dehydrogenase type 1 by plant extracts used as traditional antidiabetic medicines (2009), Fitoterapia, 80, 200-205.
Organisms: Homo sapiens
Substrates and products: cortisol + NADP+ -> cortisone + NADPH (the reaction is catalysed by 11beta-HSD2); cortisone + NADPH + H+ -> cortisol + NADP+ (reaction is catalysed by 11beta-HSD1)
Cofactors: NADP+; NADPH
Inhibitors (-): glycyrrhetinic acid (11beta-HSD1 shows 21% residual activity at 0.01 mM, 11beta-HSD2 shows 16% residual activity at 0.01 mM); leaf extracts of Eriobotrya japonica preferentially inhibit 11beta-HSD1 over 11beta-HSD2, extracts of roasted but not native coffee beans preferentially inhibit 11beta-HSD1 over 11beta-HSD2
Source tissue: HEK-293 cell
Names used: 11beta-HSD1; 11beta-HSD2; 11beta-hydroxysteroid dehydrogenase type 1; 11beta-hydroxysteroid dehydrogenase type 2

Mericq, V.; Medina, P.; Bouwman, C.; Johnson, M.C.; Godoy, J.; Lopez, T.; Iniguez, G. Expression and activity of 11beta-hydroxysteroid dehydrogenase type 1 enzyme in subcutaneous and visceral adipose tissue of prepubertal children (2009), Horm. Res., 71, 89-93.
Organisms: Homo sapiens
Substrates and products: cortisone + NADPH + H+ -> cortisol + NADP+
Cofactors: NADPH
Source tissue: abdominal adipose tissue (11beta-HSD1 activity is increased in visceral adipose tissue in prepubertal children with normal weight); subcutaneous adipose tissue
Names used: 11beta-HSD1; 11beta-hydroxysteroid dehydrogenase type 1

Cooper, M.S. 11beta-Hydroxysteroid dehydrogenase: a regulator of glucocorticoid response in osteoporosis (2008), J. Endocrinol. Invest., 31 (7 Suppl), 16-21.
Organisms: Homo sapiens
Source tissue: bone; osteoblast
Application: medicine (measures of 11beta-HSD1 enzyme activity can predict the response of bone formation markers to therapeutic glucocorticoids)
Names used: 11beta-HSD1; 11beta-hydroxysteroid dehydrogenase

Wan, Z.K.; Chenail, E.; Xiang, J.; Li, H.Q.; Ipek, M.; Bard, J.; Svenson, K.; Mansour, T.S.; Xu, X.; Tian, X.; Suri, V.; Hahm, S.; Xing, Y.; Johnson, C.E.; Li, X.; Qadri, A.; Panza, D.; Perreault, M.; Tobin, J.F.; Saiah, E. Efficacious 11beta-hydroxysteroid dehydrogenase type I inhibitors in the diet-induced obesity mouse model (2009), J. Med. Chem., 52, 5449-5461.
Organisms: Homo sapiens, Mus musculus
Protein: HSD11B1 (P28845) [Homo sapiens]
Substrates and products: cortisone + NADPH + H+ -> cortisol + NADP+ [Mus musculus, Homo sapiens]
Cofactors: NADPH [Mus musculus, Homo sapiens]
Inhibitors (-): (2R)-1-(2-chloro-4-(2-methoxyethoxy)phenylsulfonyl)-4-(4-fluoro-2-(trifluoromethyl)phenyl)-2-methylpiperazine [Homo sapiens, Mus musculus]; (2R)-1-(2-chloro-4-(difluoromethoxy)phenylsulfonyl)-4-(4-fluoro-2-(trifluoromethyl)phenyl)-2-methylpiperazine [Homo sapiens, Mus musculus]; (2R)-1-(2-chloro-4-ethoxyphenylsulfonyl)-4-(4-fluoro-2-(trifluoromethyl)phenyl)-2-methylpiperazine [Homo sapiens, Mus musculus]; (2R)-1-(3-chloro-4-(4-(4-fluoro-2-(trifluoromethyl)phenyl)-2-methylpiperazin-1-ylsulfonyl)phenyl)piperidine-4-carboxamide [Homo sapiens, Mus musculus]; (2R)-1-(3-chloro-4-(4-(4-fluoro-2-(trifluoromethyl)phenyl)-2-methylpiperazin-1-ylsulfonyl)phenyl)piperidine-4-carboxylic acid [Homo sapiens, Mus musculus]; (2R)-1-(3-chloro-4-([4-(4-fluoro-2-(trifluoromethyl)-phenyl)-2-methylpiperazin-1-yl]sulfonyl)phenyl)piperidin-4-ol [Homo sapiens, Mus musculus]; (2R)-1-(4-bromo-2-chlorophenylsulfonyl)-4-(4-fluoro-2-(trifluoromethyl)phenyl)-2-methylpiperazine [Homo sapiens, Mus musculus]; (2R)-1-(4-bromophenylsulfonyl)-4-(4-fluoro-2-(trifluoromethyl)-phenyl)-2-methylpiperazine [Homo sapiens, Mus musculus]; (2R)-1-(4-tert-butoxy-2-chlorophenylsulfonyl)-4-(4-fluoro-2-(trifluoromethyl)phenyl)-2-methylpiperazine [Homo sapiens, Mus musculus]; (2R)-1-([2-chloro-4-[(3S)-3-methylpiperazin-1-yl]phenyl]sulfonyl)-4-[4-fluoro-2-(trifluoromethyl)phenyl]-2-methylpiperazine [Homo sapiens, Mus musculus]; (2R)-1-[(2-chloro-4-piperidin-1-ylphenyl)sulfonyl]-4-[4-fluoro-2-(trifluoromethyl)phenyl]-2-methylpiperazine [Homo sapiens, Mus musculus]; (2R)-1-[(2-chloro-4-pyrrolidin-1-ylphenyl)sulfonyl]-4-[4-fluoro-2-(trifluoromethyl)phenyl]-2-methylpiperazine [Homo sapiens, Mus musculus]; (2R)-1-[3-chloro-4-([(2R)-4-[4-fluoro-2-(trifluoromethyl)phenyl]-2-methylpiperazin-1-yl]sulfonyl)phenyl]-N,N-dimethylpiperidin-4-amine [Homo sapiens, Mus musculus]; (2R)-1-[3-chloro-4-([(2R)-4-[4-fluoro-2-(trifluoromethyl)phenyl]-2-methylpiperazin-1-yl]sulfonyl)phenyl]piperazin-2-one [Homo sapiens, Mus musculus]; (2R)-1-[[2-chloro-4-(1H-1,2,4-triazol-1-yl)phenyl]sulfonyl]-4-[4-fluoro-2-(trifluoromethyl)phenyl]-2-methylpiperazine [Homo sapiens, Mus musculus]; (2R)-1-[[2-chloro-4-(4,4-difluoropiperidin-1-yl)phenyl]sulfonyl]-4-[4-fluoro-2-(trifluoromethyl)phenyl]-2-methylpiperazine [Homo sapiens, Mus musculus]; (2R)-1-[[2-chloro-4-(4-fluoropiperidin-1-yl)phenyl]sulfonyl]-4-[4-fluoro-2-(trifluoromethyl)phenyl]-2-methylpiperazine [Homo sapiens, Mus musculus]; (2R)-1-[[2-chloro-4-(4-methylpiperazin-1-yl)phenyl]sulfonyl]-4-[4-fluoro-2-(trifluoromethyl)phenyl]-2-methylpiperazine [Homo sapiens, Mus musculus]; (2R)-2-(3-chloro-4-(4-(4-fluoro-2-(trifluoromethyl)phenyl)-2-methylpiperazin-1-ylsulfonyl)phenoxy)-N,N-dimethylethanamine [Homo sapiens, Mus musculus]; (2R)-3-chloro-4-(4-(4-fluoro-2-(trifluoromethyl)phenyl)-2-methylpiperazin-1-ylsulfonyl)-N,N-dimethylaniline [Homo sapiens, Mus musculus]; (2R)-3-chloro-4-(4-(4-fluoro-2-(trifluoromethyl)phenyl)-2-methylpiperazin-1-ylsulfonyl)benzonitrile [Homo sapiens, Mus musculus]; (2R)-3-chloro-4-(4-(4-fluoro-2-(trifluoromethyl)phenyl)-2-methylpiperazin-1-ylsulfonyl)phenol [Homo sapiens, Mus musculus]; (2R)-3-chloro-4-([(2R)-4-[4-fluoro-2-(trifluoromethyl)phenyl]-2-methylpiperazin-1-yl]sulfonyl)benzamide [Homo sapiens, Mus musculus]; (2R)-4-(3-fluoro-4-(4-(4-fluoro-2-(trifluoromethyl)phenyl)-2-methylpiperazin-1-ylsulfonyl)phenyl)morpholine [Homo sapiens, Mus musculus]; (2R)-4-(4-(4-fluoro-2-(trifluoromethyl)phenyl)-2-methylpiperazin-1-ylsulfonyl)benzamide [Homo sapiens, Mus musculus]; (2R)-4-(4-(4-fluoro-2-(trifluoromethyl)phenyl)-2-methylpiperazin-1-ylsulfonyl)benzonitrile [Homo sapiens, Mus musculus]; (2R)-4-(4-fluoro-2-(trifluoromethyl)phenyl)-1-(4-methoxyphenylsulfonyl)-2-methylpiperazine [Homo sapiens, Mus musculus]; (2R)-4-(4-fluoro-2-(trifluoromethyl)phenyl)-2-methyl-1-(4-(trifluoromethoxy)-phenylsulfonyl)-piperazine [Homo sapiens, Mus musculus]; (2R)-4-[3-chloro-4-([(2R)-4-[4-fluoro-2-(trifluoromethyl)phenyl]-2-methylpiperazin-1-yl]sulfonyl)phenyl]-cis-2,6-dimethylmorpholine [Homo sapiens, Mus musculus]
Inhibitors (-): (2R)-4-[3-chloro-4-([(2R)-4-[4-fluoro-2-(trifluoromethyl)phenyl]-2-methylpiperazin-1-yl]sulfonyl)phenyl]morpholine [Homo sapiens, Mus musculus]; (2R)-4-[3-chloro-4-([(2R)-4-[4-fluoro-2-(trifluoromethyl)phenyl]-2-methylpiperazin-1-yl]sulfonyl)phenyl]piperazin-2-one [Homo sapiens, Mus musculus]; (2R)-4-[3-chloro-4-([(2R)-4-[4-fluoro-2-(trifluoromethyl)phenyl]-2-methylpiperazin-1-yl]sulfonyl)phenyl]thiomorpholine-1,1-dioxide [Homo sapiens, Mus musculus]; (2R)-4-[4-fluoro-2-(trifluoromethyl)phenyl]-2-methyl-1-[(4-piperidin-1-ylphenyl)sulfonyl]piperazine [Homo sapiens, Mus musculus]; (2R)-4-[4-fluoro-2-(trifluoromethyl)phenyl]-2-methyl-1-[[4-(1H-tetrazol-5-yl)phenyl]sulfonyl]piperazine [Homo sapiens, Mus musculus]; (2R)-N-[3-chloro-4-([4-[4-fluoro-2-(trifluoromethyl)phenyl]-piperazin-1-yl]sulfonyl)phenyl]morpholine-4-carboxamide [Homo sapiens, Mus musculus]; 4-[4-([(2R)-4-[4-fluoro-2-(trifluoromethyl)phenyl]-2-methylpiperazin-1-yl]sulfonyl)phenyl]morpholine [Homo sapiens, Mus musculus]
IC50: 0.00001 mM for (2R)-4-(4-(4-fluoro-2-(trifluoromethyl)phenyl)-2-methylpiperazin-1-ylsulfonyl)benzonitrile (at 37°C) [Homo sapiens]; 0.00001 mM for 4-[4-([(2R)-4-[4-fluoro-2-(trifluoromethyl)phenyl]-2-methylpiperazin-1-yl]sulfonyl)phenyl]morpholine (at 37°C) [Homo sapiens]; 0.00001 mM for (2R)-4-(4-(4-fluoro-2-(trifluoromethyl)phenyl)-2-methylpiperazin-1-ylsulfonyl)benzamide (at 37°C) [Mus musculus]; 0.00001 mM for (2R)-1-(4-bromo-2-chlorophenylsulfonyl)-4-(4-fluoro-2-(trifluoromethyl)phenyl)-2-methylpiperazine (at 37°C) [Mus musculus, Homo sapiens]; 0.00001 mM for (2R)-3-chloro-4-(4-(4-fluoro-2-(trifluoromethyl)phenyl)-2-methylpiperazin-1-ylsulfonyl)-N,N-dimethylaniline (at 37°C) [Mus musculus]; 0.00001 mM for (2R)-1-[3-chloro-4-([(2R)-4-[4-fluoro-2-(trifluoromethyl)phenyl]-2-methylpiperazin-1-yl]sulfonyl)phenyl]-N,N-dimethylpiperidin-4-amine (at 37°C) [Mus musculus]; 0.00001 mM for (2R)-1-(3-chloro-4-(4-(4-fluoro-2-(trifluoromethyl)phenyl)-2-methylpiperazin-1-ylsulfonyl)phenyl)piperidine-4-carboxylic acid (at 37°C) [Mus musculus, Homo sapiens]; 0.00001 mM for (2R)-1-(3-chloro-4-(4-(4-fluoro-2-(trifluoromethyl)phenyl)-2-methylpiperazin-1-ylsulfonyl)phenyl)piperidine-4-carboxamide (at 37°C) [Mus musculus]; 0.00001 mM for (2R)-4-[3-chloro-4-([(2R)-4-[4-fluoro-2-(trifluoromethyl)phenyl]-2-methylpiperazin-1-yl]sulfonyl)phenyl]morpholine (at 37°C) [Mus musculus, Homo sapiens]; 0.00001 mM for (2R)-4-(3-fluoro-4-(4-(4-fluoro-2-(trifluoromethyl)phenyl)-2-methylpiperazin-1-ylsulfonyl)phenyl)morpholine (at 37°C) [Mus musculus]; 0.00001 mM for (2R)-1-([2-chloro-4-[(3S)-3-methylpiperazin-1-yl]phenyl]sulfonyl)-4-[4-fluoro-2-(trifluoromethyl)phenyl]-2-methylpiperazine (at 37°C) [Mus musculus]; 0.00001 mM for (2R)-4-[3-chloro-4-([(2R)-4-[4-fluoro-2-(trifluoromethyl)phenyl]-2-methylpiperazin-1-yl]sulfonyl)phenyl]thiomorpholine-1,1-dioxide (at 37°C) [Mus musculus, Homo sapiens]; 0.00001 mM for (2R)-4-[3-chloro-4-([(2R)-4-[4-fluoro-2-(trifluoromethyl)phenyl]-2-methylpiperazin-1-yl]sulfonyl)phenyl]piperazin-2-one (at 37°C) [Mus musculus, Homo sapiens]; 0.00001 mM for (2R)-1-[[2-chloro-4-(1H-1,2,4-triazol-1-yl)phenyl]sulfonyl]-4-[4-fluoro-2-(trifluoromethyl)phenyl]-2-methylpiperazine (at 37°C) [Mus musculus, Homo sapiens]; 0.00001 mM for (2R)-1-(2-chloro-4-(difluoromethoxy)phenylsulfonyl)-4-(4-fluoro-2-(trifluoromethyl)phenyl)-2-methylpiperazine (at 37°C) [Mus musculus]; 0.00001 mM for (2R)-1-(2-chloro-4-(2-methoxyethoxy)phenylsulfonyl)-4-(4-fluoro-2-(trifluoromethyl)phenyl)-2-methylpiperazine (at 37°C) [Mus musculus]; 0.00001 mM for (2R)-2-(3-chloro-4-(4-(4-fluoro-2-(trifluoromethyl)phenyl)-2-methylpiperazin-1-ylsulfonyl)phenoxy)-N,N-dimethylethanamine (at 37°C) [Mus musculus]; 0.00001 mM for (2R)-3-chloro-4-(4-(4-fluoro-2-(trifluoromethyl)phenyl)-2-methylpiperazin-1-ylsulfonyl)benzonitrile (at 37°C) [Mus musculus]; 0.00001 mM for (2R)-3-chloro-4-([(2R)-4-[4-fluoro-2-(trifluoromethyl)phenyl]-2-methylpiperazin-1-yl]sulfonyl)benzamide (at 37°C) [Mus musculus, Homo sapiens]; 0.00001 mM for (2R)-1-(3-chloro-4-([4-(4-fluoro-2-(trifluoromethyl)-phenyl)-2-methylpiperazin-1-yl]sulfonyl)phenyl)piperidin-4-ol (at 37°C) [Homo sapiens]; 0.000011 mM for (2R)-1-[(2-chloro-4-pyrrolidin-1-ylphenyl)sulfonyl]-4-[4-fluoro-2-(trifluoromethyl)phenyl]-2-methylpiperazine (at 37°C) [Homo sapiens]; 0.000011 mM for (2R)-4-(3-fluoro-4-(4-(4-fluoro-2-(trifluoromethyl)phenyl)-2-methylpiperazin-1-ylsulfonyl)phenyl)morpholine (at 37°C) [Homo sapiens]; 0.000012 mM for (2R)-1-[(2-chloro-4-pyrrolidin-1-ylphenyl)sulfonyl]-4-[4-fluoro-2-(trifluoromethyl)phenyl]-2-methylpiperazine (at 37°C) [Mus musculus]; 0.000012 mM for (2R)-3-chloro-4-(4-(4-fluoro-2-(trifluoromethyl)phenyl)-2-methylpiperazin-1-ylsulfonyl)phenol (at 37°C) [Mus musculus]; 0.000012 mM for (2R)-1-(2-chloro-4-ethoxyphenylsulfonyl)-4-(4-fluoro-2-(trifluoromethyl)phenyl)-2-methylpiperazine (at 37°C) [Mus musculus]; 0.000013 mM for (2R)-1-(4-tert-butoxy-2-chlorophenylsulfonyl)-4-(4-fluoro-2-(trifluoromethyl)phenyl)-2-methylpiperazine (at 37°C) [Mus musculus]
IC50: 0.000015 mM for (2R)-3-chloro-4-(4-(4-fluoro-2-(trifluoromethyl)phenyl)-2-methylpiperazin-1-ylsulfonyl)-N,N-dimethylaniline (at 37°C) [Homo sapiens]; 0.000015 mM for (2R)-1-[[2-chloro-4-(4-fluoropiperidin-1-yl)phenyl]sulfonyl]-4-[4-fluoro-2-(trifluoromethyl)phenyl]-2-methylpiperazine (at 37°C) [Mus musculus]; 0.000015 mM for (2R)-1-[3-chloro-4-([(2R)-4-[4-fluoro-2-(trifluoromethyl)phenyl]-2-methylpiperazin-1-yl]sulfonyl)phenyl]-N,N-dimethylpiperidin-4-amine (at 37°C) [Homo sapiens]; 0.000016 mM for (2R)-4-(4-fluoro-2-(trifluoromethyl)phenyl)-2-methyl-1-(4-(trifluoromethoxy)-phenylsulfonyl)-piperazine (at 37°C) [Mus musculus]; 0.000016 mM for (2R)-3-chloro-4-(4-(4-fluoro-2-(trifluoromethyl)phenyl)-2-methylpiperazin-1-ylsulfonyl)benzonitrile (at 37°C) [Homo sapiens]; 0.000017 mM for (2R)-1-[[2-chloro-4-(4,4-difluoropiperidin-1-yl)phenyl]sulfonyl]-4-[4-fluoro-2-(trifluoromethyl)phenyl]-2-methylpiperazine (at 37°C) [Mus musculus]; 0.000017 mM for (2R)-1-(3-chloro-4-(4-(4-fluoro-2-(trifluoromethyl)phenyl)-2-methylpiperazin-1-ylsulfonyl)phenyl)piperidine-4-carboxamide (at 37°C) [Homo sapiens]; 0.000018 mM for (2R)-1-(2-chloro-4-(difluoromethoxy)phenylsulfonyl)-4-(4-fluoro-2-(trifluoromethyl)phenyl)-2-methylpiperazine (at 37°C) [Homo sapiens]; 0.000018 mM for (2R)-1-[3-chloro-4-([(2R)-4-[4-fluoro-2-(trifluoromethyl)phenyl]-2-methylpiperazin-1-yl]sulfonyl)phenyl]piperazin-2-one (at 37°C) [Homo sapiens]; 0.000019 mM for (2R)-4-[4-fluoro-2-(trifluoromethyl)phenyl]-2-methyl-1-[(4-piperidin-1-ylphenyl)sulfonyl]piperazine (at 37°C) [Homo sapiens]; 0.00002 mM for (2R)-4-(4-fluoro-2-(trifluoromethyl)phenyl)-1-(4-methoxyphenylsulfonyl)-2-methylpiperazine (at 37°C) [Homo sapiens]; 0.000023 mM for (2R)-4-(4-fluoro-2-(trifluoromethyl)phenyl)-2-methyl-1-(4-(trifluoromethoxy)-phenylsulfonyl)-piperazine (at 37°C) [Homo sapiens]; 0.000028 mM for (2R)-1-(4-bromophenylsulfonyl)-4-(4-fluoro-2-(trifluoromethyl)-phenyl)-2-methylpiperazine (at 37°C) [Homo sapiens]; 0.000031 mM for (2R)-1-(2-chloro-4-(2-methoxyethoxy)phenylsulfonyl)-4-(4-fluoro-2-(trifluoromethyl)phenyl)-2-methylpiperazine (at 37°C) [Homo sapiens]; 0.00004 mM for (2R)-1-(4-tert-butoxy-2-chlorophenylsulfonyl)-4-(4-fluoro-2-(trifluoromethyl)phenyl)-2-methylpiperazine (at 37°C) [Homo sapiens]; 0.00005 mM for (2R)-1-[[2-chloro-4-(4-fluoropiperidin-1-yl)phenyl]sulfonyl]-4-[4-fluoro-2-(trifluoromethyl)phenyl]-2-methylpiperazine (at 37°C) [Homo sapiens]; 0.00005 mM for (2R)-3-chloro-4-(4-(4-fluoro-2-(trifluoromethyl)phenyl)-2-methylpiperazin-1-ylsulfonyl)phenol (at 37°C) [Homo sapiens]; 0.000063 mM for (2R)-4-(4-(4-fluoro-2-(trifluoromethyl)phenyl)-2-methylpiperazin-1-ylsulfonyl)benzamide (at 37°C) [Homo sapiens]; 0.000063 mM for (2R)-1-(2-chloro-4-ethoxyphenylsulfonyl)-4-(4-fluoro-2-(trifluoromethyl)phenyl)-2-methylpiperazine (at 37°C) [Homo sapiens]; 0.000069 mM for 4-[4-([(2R)-4-[4-fluoro-2-(trifluoromethyl)phenyl]-2-methylpiperazin-1-yl]sulfonyl)phenyl]morpholine (at 37°C) [Mus musculus]; 0.000071 mM for (2R)-N-[3-chloro-4-([4-[4-fluoro-2-(trifluoromethyl)phenyl]-piperazin-1-yl]sulfonyl)phenyl]morpholine-4-carboxamide (at 37°C) [Mus musculus]; 0.000074 mM for (2R)-1-[[2-chloro-4-(4,4-difluoropiperidin-1-yl)phenyl]sulfonyl]-4-[4-fluoro-2-(trifluoromethyl)phenyl]-2-methylpiperazine (at 37°C) [Homo sapiens]; 0.000088 mM for (2R)-4-[3-chloro-4-([(2R)-4-[4-fluoro-2-(trifluoromethyl)phenyl]-2-methylpiperazin-1-yl]sulfonyl)phenyl]-cis-2,6-dimethylmorpholine (at 37°C) [Mus musculus]; 0.000092 mM for (2R)-2-(3-chloro-4-(4-(4-fluoro-2-(trifluoromethyl)phenyl)-2-methylpiperazin-1-ylsulfonyl)phenoxy)-N,N-dimethylethanamine (at 37°C) [Homo sapiens]; 0.000097 mM for (2R)-1-[(2-chloro-4-piperidin-1-ylphenyl)sulfonyl]-4-[4-fluoro-2-(trifluoromethyl)phenyl]-2-methylpiperazine (at 37°C) [Homo sapiens]; 0.000115 mM for (2R)-N-[3-chloro-4-([4-[4-fluoro-2-(trifluoromethyl)phenyl]-piperazin-1-yl]sulfonyl)phenyl]morpholine-4-carboxamide (at 37°C) [Homo sapiens]; 0.000128 mM for (2R)-1-[[2-chloro-4-(4-methylpiperazin-1-yl)phenyl]sulfonyl]-4-[4-fluoro-2-(trifluoromethyl)phenyl]-2-methylpiperazine (at 37°C) [Mus musculus]
IC50: 0.000136 mM for (2R)-1-[[2-chloro-4-(4-methylpiperazin-1-yl)phenyl]sulfonyl]-4-[4-fluoro-2-(trifluoromethyl)phenyl]-2-methylpiperazine (at 37°C) [Homo sapiens]; 0.000185 mM for (2R)-4-[3-chloro-4-([(2R)-4-[4-fluoro-2-(trifluoromethyl)phenyl]-2-methylpiperazin-1-yl]sulfonyl)phenyl]-cis-2,6-dimethylmorpholine (at 37°C) [Homo sapiens]; 0.000636 mM for (2R)-4-(4-(4-fluoro-2-(trifluoromethyl)phenyl)-2-methylpiperazin-1-ylsulfonyl)benzonitrile (at 37°C) [Mus musculus]; 0.000639 mM for (2R)-1-([2-chloro-4-[(3S)-3-methylpiperazin-1-yl]phenyl]sulfonyl)-4-[4-fluoro-2-(trifluoromethyl)phenyl]-2-methylpiperazine (at 37°C) [Homo sapiens]; 0.000674 mM for (2R)-4-[4-fluoro-2-(trifluoromethyl)phenyl]-2-methyl-1-[[4-(1H-tetrazol-5-yl)phenyl]sulfonyl]piperazine (at 37°C) [Homo sapiens]; 0.002337 mM for (2R)-4-[4-fluoro-2-(trifluoromethyl)phenyl]-2-methyl-1-[[4-(1H-tetrazol-5-yl)phenyl]sulfonyl]piperazine (at 37°C) [Mus musculus]
Localisation: microsome [Mus musculus, Homo sapiens]
Source tissue: liver [Mus musculus]
Crystal structure: 11beta-HSD1 residues 24-292 C272S, hanging drop vapour diffusion method, using 100 mM HEPES pH 6.8-7.1 and 16-18% (w/v) PEG 3350 [Homo sapiens]
Cloning: expressed in CHO cells [Mus musculus]
Application: medicine (11beta-HSD1 inhibition may be a valid target for the treatment of diabetes) [Mus musculus, Homo sapiens]
Names used: 11beta-HSD1 [Mus musculus, Homo sapiens]; 11beta-hydroxysteroid dehydrogenase type I [Mus musculus, Homo sapiens]; HSD1 [Mus musculus, Homo sapiens]

Anderson, S.; Carreiro, S.; Quenzer, T.; Gale, D.; Xiang, C.; Gukasyan, H.; Lafontaine, J.; Cheng, H.; Krauss, A.; Prasanna, G. In vivo evaluation of 11beta-hydroxysteroid dehydrogenase activity in the rabbit eye (2009), J. Ocul. Pharmacol. Ther., 25, 215-222.
Organisms: Oryctolagus cuniculus
Substrates and products: cortisol + NADP+ <=> cortisone + NADPH
Cofactors: NADP+
Inhibitors (-): carbenoxolone (potent and selective 11beta-HSD1 inhibitor); PF-3319913 (potent and selective 11beta-HSD1 inhibitor, a 1% dose of PF-3319913 inhibits in vivo 11beta-HSD1 enzyme activity in the rabbit eye by 100% at 2 h); PF-3859622 (potent and selective 11beta-HSD1 inhibitor, a 2% dose of PF-3859622 consistently inhibits in vivo 11beta-HSD1 enzyme activity in the rabbit eye by 100% at 6 and 12 h, a 0.2% dose of PF-3859622 causes 81% inhibition of cortisone conversion at 6 h); PF-904955 (potent and selective 11beta-HSD1 inhibitor, a 1% dose of PF-904955 inhibits in vivo 11beta-HSD1 enzyme activity in the rabbit eye by 88% at 2 h)
Source tissue: eye (11beta-HSD1 is widely expressed in the eye, particularly ciliary epithelium)
Names used: 11beta-HSD1; 11beta-hydroxysteroid dehydrogenase-1

Chen, B.B.; Lin, H.; Hu, G.X.; Su, Y.; Zhou, H.Y.; Lian, Q.Q.; Cai, H.; Hardy, D.O.; Gu, D.Y.; Ge, R.S. The (+)- and (-)-gossypols potently inhibit human and rat 11beta-hydroxysteroid dehydrogenase type 2 (2009), J. Steroid Biochem. Mol. Biol., 113, 177-181.
Organisms: Homo sapiens, Rattus norvegicus
Natural substrates and products: corticosterone + NADP+ -> 11-dehydrocorticosterone + NADPH [Homo sapiens, Rattus norvegicus]
Cofactors: NADP+ [Homo sapiens, Rattus norvegicus]
Source tissue: Leydig cell [Rattus norvegicus]; liver [Homo sapiens, Rattus norvegicus]
Names used: 11beta-hydroxysteroid dehydrogenase type 1 [Homo sapiens, Rattus norvegicus]; 11betaHSD1 [Homo sapiens, Rattus norvegicus]

Classen-Houben, D.; Schuster, D.; Da Cunha, T.; Odermatt, A.; Wolber, G.; Jordis, U.; Kueenburg, B. Selective inhibition of 11beta-hydroxysteroid dehydrogenase 1 by 18alpha-glycyrrhetinic acid but not 18beta-glycyrrhetinic acid (2009), J. Steroid Biochem. Mol. Biol., 113, 248-252.
Organisms: Homo sapiens
Protein: HSD11B1 (P28845)
Natural substrates and products: cortisol + NADP+ <=> cortisone + NADPH
Cofactors: NADP+
Inhibitors (-): 18alpha-glycyrrhetinic acid (selective inhibition of 11beta-HSD1, does not inhibit 11beta-HSD2 at concentrations up to 0.02 mM); 18beta-glycyrrhetinic acid (inhibits both 11beta-HSD1 and 11beta-HSD2, but preferentially inhibits 11beta-HSD2)
IC50: 0.000779 mM for 18beta-glycyrrhetinic acid (37°C, pH not specified in the publication); 0.002214 mM for 18alpha-glycyrrhetinic acid (37°C, pH not specified in the publication)
Temperature optimum: 37 °C (assay at)
Names used: 11beta-HSD1; 11beta-hydroxysteroid dehydrogenase 1

Sharp, V.; Thurston, L.M.; Fowkes, R.C.; Michael, A.E. Expression and activities of 11betaHSD enzymes in the testes and reproductive tracts of sexually immature male pigs (2009), J. Steroid Biochem. Mol. Biol., 115, 98-106.
Organisms: Sus scrofa
Natural substrates and products: cortisol + NADP+ -> cortisone + NADPH
Substrates and products: cortisol + NADP+ -> cortisone + NADPH (levels of cortisol oxidation are comparable in the presence of either NADP+ or NAD+)
Cofactors: NADP+ (levels of cortisol oxidation are comparable in the presence of either NADP+ or NAD+)
Source tissue: bulbourethral gland; caput epididymis; kidney; liver; male urethra; prostate gland; reproductive system; testis; vas deferens; vesicular gland
Names used: 11betaHSD1

Wang, D.Y.; Lu, Q.; Walsh, S.L.; Payne, L.; Modha, S.S.; Scott, M.J.; Sweitzer, T.D.; Ames, R.S.; Krosky, D.J.; Li, H. Development of a high-throughput cell-based assay for 11beta-hydroxysteroid dehydrogenase type 1 using BacMam technology (2008), Mol. Biotechnol., 39, 127-134.
Organisms: Homo sapiens, Mus musculus
Substrates and products: cortisol + NADP+ <=> cortisone + NADPH [Mus musculus, Homo sapiens]
Cofactors: NADP+ [Mus musculus, Homo sapiens]
Inhibitors (-): 18beta-glycyrrhetinic acid (11beta-HSD1 inhibitor with submicromolar potency) [Homo sapiens, Mus musculus]
Source tissue: 3T3-L1 cell [Mus musculus]; adipocyte [Mus musculus]
Molecular weight: 33500 Da (calculated from amino acid sequence) [Homo sapiens]
Cloning: expressed in HEK-293 cells, co-expression of hexose-6-phosphate dehydrogenase is not required for the enzyme to function effectively as an oxo-reductase [Homo sapiens]
Names used: 11beta-HSD1 [Mus musculus, Homo sapiens]; 11beta-hydroxysteroid dehydrogenase type 1 [Mus musculus, Homo sapiens]

Chapman, K.E.; Coutinho, A.E.; Gray, M.; Gilmour, J.S.; Savill, J.S.; Seckl, J.R. The role and regulation of 11beta-hydroxysteroid dehydrogenase type 1 in the inflammatory response (2009), Mol. Cell. Endocrinol., 301, 123-131.
Organisms: Homo sapiens, Mus musculus
Natural substrates and products: corticosterone + NADP+ => 11-dehydrocorticosterone + NADPH [Mus musculus, Homo sapiens]; cortisone + NADPH + H+ -> cortisol + NADP+ [Mus musculus, Homo sapiens]
Cofactors: NADP+ [Mus musculus, Homo sapiens]
Activators (+): interleukin-1beta or tissue necrosis factor-alpha simultaneously increase 11beta-HSD1 expression and down-regulate 11beta-HSD2 [Mus musculus, Homo sapiens]
Inhibitors (-): interleukin-1beta or tissue necrosis factor-alpha simultaneously increase 11beta-HSD1 expression and down-regulate 11beta-HSD2 [Homo sapiens, Mus musculus]
Source tissue: adipose tissue [Mus musculus, Homo sapiens]; aortic smooth muscle cell [Mus musculus, Homo sapiens]; colon [Mus musculus, Homo sapiens]; granulosa cell [Mus musculus, Homo sapiens]; liver [Mus musculus, Homo sapiens]; lung [Mus musculus, Homo sapiens]; lymph node (peripheral lymph nodes and mesenteric lymph nodes) [Mus musculus]; MG-63 cell [Mus musculus, Homo sapiens]; human monocytes do not express 11beta-HSD1 [Mus musculus, Homo sapiens]
Application: medicine (11beta-HSD1 is a drug target for treatment of insulin resistance, diabetes and cardiovascular disease) [Homo sapiens]
Names used: 11beta-HSD1 [Mus musculus, Homo sapiens]; 11beta-hydroxysteroid dehydrogenase type 1 [Mus musculus, Homo sapiens]

Blum, A.; Favia, A.D.; Maser, E. 11beta-Hydroxysteroid dehydrogenase type 1 inhibitors with oleanan and ursan scaffolds (2009), Mol. Cell. Endocrinol., 301, 132-136.
Organisms: Homo sapiens
Protein: HSD11B1 (P28845)
Substrates and products: cortisol + NADP+ -> cortisone + NADPH
Cofactors: NADP+
Inhibitors (-): (2alpha,3beta,5xi,6beta,9xi,18xi)-2,3,6,23-tetrahydroxyurs-12-en-28-oate; (2alpha,3beta,5xi,9xi,18xi)-2,3,23-trihydroxyurs-12-en-28-oate; (2R,4aR,6aS,6bR,10S,12aS)-10-hydroxy-2,4a,6a,6b,9,9,12a-heptamethyl-1,3,4,4a,5,6,6a,6b,7,8,8a,9,10,11,12,12a,12b,14b-octadecahydropicen-13(2H)-one; (2R,4aS,6aS,12bR,14aS)-10-hydroxy-2,4a,6a,9,12b,14a-hexamethyl-11-oxo-1,2,3,4,4a,5,6,6a,11,12b,13,14,14a,14b-tetradecahydropicene-2-carboxylate; (3beta,5xi,18xi)-oleana-9(11),12-diene-3,30-diol; (3beta,5xi,9xi)-oleana-11,13(18)-diene-3,30-diol; (3beta,5xi,9xi,18xi)-3,30-dihydroxyolean-12-en-11-one; (3beta,5xi,9xi,18xi)-3-(acetyloxy)-11-oxours-12-en-24-oate; (3beta,5xi,9xi,18xi)-3-(acetyloxy)urs-12-en-24-oate; (3beta,5xi,9xi,18xi)-3-hydroxy-11-oxoolean-12-en-30-al; (3beta,5xi,9xi,18xi)-3-hydroxy-11-oxoolean-12-en-30-oate; (3beta,5xi,9xi,18xi)-3-hydroxy-11-oxours-12-en-28-oate; (3beta,5xi,9xi,18xi)-3-hydroxyolean-12-en-28-oate; (5xi,9xi,18xi)-3,11-dioxoolean-12-en-30-al; carbenoxolone; ethyl (3beta,5xi,9xi,18xi)-3-hydroxy-11-oxoolean-12-en-30-oate; methyl (3beta,5xi,9xi,18xi)-3-hydroxy-11-oxoolean-12-en-30-oate
IC50: 0.000008 mM for (3beta,5xi,9xi,18xi)-3-hydroxy-11-oxoolean-12-en-30-oate (11beta-HSD2, cortisol oxidation); 0.000012 mM for (3beta,5xi,9xi,18xi)-3-hydroxy-11-oxoolean-12-en-30-oate (11beta-HSD1, cortisol oxidation); 0.000012 mM for (3beta,5xi,9xi,18xi)-3-hydroxy-11-oxoolean-12-en-30-oate (11beta-HSD1, cortisone reduction); 0.000049 mM for (3beta,5xi,9xi,18xi)-3,30-dihydroxyolean-12-en-11-one (11beta-HSD1, cortisol oxidation); 0.000056 mM for (2R,4aR,6aS,6bR,10S,12aS)-10-hydroxy-2,4a,6a,6b,9,9,12a-heptamethyl-1,3,4,4a,5,6,6a,6b,7,8,8a,9,10,11,12,12a,12b,14b-octadecahydropicen-13(2H)-one (11beta-HSD1, cortisol oxidation); 0.000061 mM for methyl (3beta,5xi,9xi,18xi)-3-hydroxy-11-oxoolean-12-en-30-oate (11beta-HSD1, cortisol oxidation); 0.000068 mM for ethyl (3beta,5xi,9xi,18xi)-3-hydroxy-11-oxoolean-12-en-30-oate (11beta-HSD1, cortisol oxidation); 0.000074 mM for (5xi,9xi,18xi)-3,11-dioxoolean-12-en-30-al (11beta-HSD1, cortisol oxidation); 0.000119 mM for methyl (3beta,5xi,9xi,18xi)-3-hydroxy-11-oxoolean-12-en-30-oate (11beta-HSD1, cortisone reduction); 0.000122 mM for (3beta,5xi,9xi,18xi)-3-hydroxy-11-oxoolean-12-en-30-al (11beta-HSD1, cortisone reduction); 0.000124 mM for (5xi,9xi,18xi)-3,11-dioxoolean-12-en-30-al (11beta-HSD1, cortisone reduction); 0.000141 mM for ethyl (3beta,5xi,9xi,18xi)-3-hydroxy-11-oxoolean-12-en-30-oate (11beta-HSD1, cortisone reduction); 0.000149 mM for (3beta,5xi,9xi,18xi)-3,30-dihydroxyolean-12-en-11-one (11beta-HSD1, cortisone reduction); 0.000177 mM for (3beta,5xi,9xi,18xi)-3-hydroxy-11-oxoolean-12-en-30-al (11beta-HSD1, cortisol oxidation); 0.000244 mM for (2R,4aR,6aS,6bR,10S,12aS)-10-hydroxy-2,4a,6a,6b,9,9,12a-heptamethyl-1,3,4,4a,5,6,6a,6b,7,8,8a,9,10,11,12,12a,12b,14b-octadecahydropicen-13(2H)-one (11beta-HSD1, cortisone reduction); 0.001 mM for (3beta,5xi,9xi,18xi)-3-hydroxy-11-oxours-12-en-28-oate (11beta-HSD1, cortisol oxidation); 0.002 mM for (3beta,5xi,18xi)-oleana-9(11),12-diene-3,30-diol (11beta-HSD1, cortisol oxidation); 0.002 mM for (3beta,5xi,9xi)-oleana-11,13(18)-diene-3,30-diol (11beta-HSD1, cortisol oxidation); 0.003 mM for (2alpha,3beta,5xi,6beta,9xi,18xi)-2,3,6,23-tetrahydroxyurs-12-en-28-oate (11beta-HSD1, cortisol oxidation); 0.005 mM for (2alpha,3beta,5xi,9xi,18xi)-2,3,23-trihydroxyurs-12-en-28-oate (11beta-HSD1, cortisol oxidation); 0.009 mM for (3beta,5xi,9xi,18xi)-3-(acetyloxy)urs-12-en-24-oate (11beta-HSD1, cortisol oxidation); 0.011 mM for (3beta,5xi,9xi,18xi)-3-(acetyloxy)-11-oxours-12-en-24-oate (11beta-HSD1, cortisol oxidation); 0.012 mM for (2R,4aR,6aS,6bR,10S,12aS)-10-hydroxy-2,4a,6a,6b,9,9,12a-heptamethyl-1,3,4,4a,5,6,6a,6b,7,8,8a,9,10,11,12,12a,12b,14b-octadecahydropicen-13(2H)-one (11beta-HSD2, cortisol oxidation); 0.016 mM for (3beta,5xi,9xi,18xi)-3,30-dihydroxyolean-12-en-11-one (11beta-HSD2, cortisol oxidation); 0.016 mM for (5xi,9xi,18xi)-3,11-dioxoolean-12-en-30-al (11beta-HSD2, cortisol oxidation); 0.025 mM for (3beta,5xi,9xi,18xi)-3-hydroxy-11-oxoolean-12-en-30-al (11beta-HSD2, cortisol oxidation); 0.037 mM for (3beta,5xi,9xi)-oleana-11,13(18)-diene-3,30-diol (11beta-HSD1, cortisone reduction); 0.039 mM for (3beta,5xi,18xi)-oleana-9(11),12-diene-3,30-diol (11beta-HSD1, cortisone reduction); 0.068 mM for (3beta,5xi,9xi,18xi)-3-hydroxy-11-oxours-12-en-28-oate (11beta-HSD1, cortisone reduction); 0.074 mM for (3beta,5xi,9xi,18xi)-3-(acetyloxy)-11-oxours-12-en-24-oate (11beta-HSD1, cortisone reduction); 0.112 mM for (2alpha,3beta,5xi,6beta,9xi,18xi)-2,3,6,23-tetrahydroxyurs-12-en-28-oate (11beta-HSD1, cortisone reduction); 0.2 mM for (3beta,5xi,9xi,18xi)-3-hydroxyolean-12-en-28-oate (11beta-HSD1, cortisol oxidation , IC50 above 0.2 mM); 0.2 mM for (3beta,5xi,9xi,18xi)-3-hydroxyolean-12-en-28-oate (11beta-HSD1, cortisone reduction, IC50 above 0.2 mM); 0.2 mM for (3beta,5xi,9xi,18xi)-3-(acetyloxy)urs-12-en-24-oate (11beta-HSD1, cortisone reduction, IC50 above 0.2 mM); 0.2 mM for (2alpha,3beta,5xi,9xi,18xi)-2,3,23-trihydroxyurs-12-en-28-oate (11beta-HSD1, cortisone reduction, IC50 above 0.2 mM)
IC50: 0.2 mM for methyl (3beta,5xi,9xi,18xi)-3-hydroxy-11-oxoolean-12-en-30-oate (11beta-HSD2, cortisol oxidation, IC50 above 0.2 mM); 0.2 mM for ethyl (3beta,5xi,9xi,18xi)-3-hydroxy-11-oxoolean-12-en-30-oate (11beta-HSD2, cortisol oxidation, IC50 above 0.2 mM); 0.2 mM for (3beta,5xi,18xi)-oleana-9(11),12-diene-3,30-diol (11beta-HSD2, cortisol oxidation, IC50 above 0.2 mM); 0.2 mM for (3beta,5xi,9xi)-oleana-11,13(18)-diene-3,30-diol (11beta-HSD2, cortisol oxidation, IC50 above 0.2 mM)
Localisation: microsome
Source tissue: adipocyte; liver (isozyme 11beta-HSD1); muscle fibre; placenta (isozyme 11beta-HSD2)
Cloning: isozyme 11beta-HSD1 is expressed in Pichia pastoris
Names used: 11beta-HSD1 (isozyme); 11beta-HSD2 (isozyme); 11beta-hydroxysteroid dehydrogenase type 1; 11beta-hydroxysteroid dehydrogenase type 2